RHEA:48728: 3,4-dihydroxy-2-methyl-4-[(2E,6E)-farnesyl]-3,4-dihydroquinoline 1-oxide + NAD(+) = 4-hydroxy-2-methyl-3-oxo-4-[(2E,6E)-farnesyl]-3,4-dihydroquinoline 1-oxide + NADH + H(+)

Left side:
- 3,4-dihydroxy-2-methyl-4-[(2E,6E)-farnesyl]-3,4-dihydroquinoline 1-oxide [2-methyl-1-oxo-4-[(2E,6E)-farnesyl]-3,4-dihydroquinoline-3,4-diol]: CHEBI:90786; formula C25H35NO3, charge 0; SMILES CC(C)=CCC/C(C)=C/CC/C(C)=C/CC1(O)c2ccccc2[N+]([O-])=C(C)C1O
- NAD(+) [NAD(1−)]: CHEBI:57540; formula C21H26N7O14P2, charge -1; SMILES NC(=O)c1ccc[n+]([C@@H]2O[C@H](COP(=O)([O-])OP(=O)([O-])OC[C@H]3O[C@@H](n4cnc5c(N)ncnc54)[C@H](O)[C@@H]3O)[C@@H](O)[C@H]2O)c1
Right side:
- 4-hydroxy-2-methyl-3-oxo-4-[(2E,6E)-farnesyl]-3,4-dihydroquinoline 1-oxide [4-hydroxy-2-methyl-3-oxo-[(2E,6E)-farnesyl]-3,4-dihydroquinoline-1-oxide]: CHEBI:90785; formula C25H33NO3, charge 0; SMILES CC(C)=CCC/C(C)=C/CC/C(C)=C/CC1(O)C(=O)C(C)=[N+]([O-])c2ccccc21
- NADH [NADH(2−)]: CHEBI:57945; formula C21H27N7O14P2, charge -2; SMILES NC(=O)C1=CN([C@@H]2O[C@H](COP(=O)([O-])OP(=O)([O-])OC[C@H]3O[C@@H](n4cnc5c(N)ncnc54)[C@H](O)[C@@H]3O)[C@@H](O)[C@H]2O)C=CC1
- H(+) [hydron]: CHEBI:15378; formula H, charge 1; SMILES [H+]
Reaction SMILES (left to right): CC(C)=CCC/C(C)=C/CC/C(C)=C/CC1(O)C2=C(C=CC=C2)[N+]([O-])=C(C)C1O.NC(=O)C1=CC=C[N+]([C@@H]2O[C@H](COP(=O)([O-])OP(=O)([O-])OC[C@H]3O[C@@H](N4C=NC5=C4N=CN=C5N)[C@H](O)[C@@H]3O)[C@@H](O)[C@H]2O)=C1>>CC(C)=CCC/C(C)=C/CC/C(C)=C/CC1(O)C(=O)C(C)=[N+]([O-])C2=C1C=CC=C2.NC(=O)C1=CN([C@@H]2O[C@H](COP(=O)([O-])OP(=O)([O-])OC[C@H]3O[C@@H](N4C=NC5=C4N=CN=C5N)[C@H](O)[C@@H]3O)[C@@H](O)[C@H]2O)C=CC1.[H+]
Status: approved, chemically balanced.
Gene Ontology function: GO:0004022 alcohol dehydrogenase (NAD+) activity
Cross-references: MetaCyc RXN-15030; KEGG R11147
Comment: RHEA:48728 part of RHEA:48720.
Specific form of: a secondary alcohol + NAD(+) = a ketone + NADH + H(+) (RHEA:10740)

Enzymes curated in Swiss-Prot (1 proteins, 1 organisms):
- Allostigmatella aurantiaca (Stigmatella aurantiaca): auaH, 4-hydroxy-2-methyl-3-oxo-4-farnesyl-3,4-dihydroquinoline-1-oxide ketoreductase (H1ZZB0; physiological direction right-to-left; experimental; PMID:22907798)

Literature: PMID:22907798
